MIBiG BGC0001415: althiomycin

Organism: Serratia marcescens subsp. marcescens Db11 (NCBI taxon 273526)
Biosynthetic class: NRPS, Type I; PKS
Locus: HG326223.1, positions 2414944-2445231
Annotation: completeness unknown, quality questionable.

Compounds
- althiomycin: C16H17N5O6S2, 439.0620 Da; SMILES COC1=CC(=O)N(C1)C(=O)C2CSC(=N2)C(CO)NC(=O)C3=CSC(=CN=O)N3; database ids pubchem:5464477

Assembly line
Modules named Unk have no recorded position, so they may be out of order or listed twice.
Module Unk01 on SMDB11_2289 (NRPS type1): adenylation selecting glycine [Structure-based inference; Sequence-based prediction]
Module Unk02 on SMDB11_2289 (NRPS type1): adenylation selecting cysteine [Structure-based inference; Sequence-based prediction]
Module Unk03 on SMDB11_2289 (NRPS type1): adenylation selecting serine [Structure-based inference; Sequence-based prediction]
Module Unk04 on SMDB11_2290 (NRPS type1): adenylation selecting cysteine [Structure-based inference; Sequence-based prediction]
Module Unk05 on SMDB11_2290 (NRPS type1): adenylation selecting glycine [Structure-based inference; Sequence-based prediction]

Genes, in cluster order
- SMDB11_2288 (CDG12863.1): putative thioesterase. predicted role: biosynthetic, additional; domain order Thioesterase
- SMDB11_2289 (CDG12864.1): non-ribosomal peptide synthetase. predicted role: biosynthetic; domain order Condensation_LCL - AMP-binding - PP-binding - Epimerization - Heterocyclization - AMP-binding - PP-binding - Epimerization - Condensation_DCL - AMP-binding - PCP - PKS_KS(Hybrid-KS) - PKS_AT - PCP - Thioesterase
- SMDB11_2290 (CDG12865.1): non-ribosomal peptide synthetase. predicted role: biosynthetic; domain order AMP-binding - PCP - Heterocyclization - AMP-binding - PCP
- SMDB11_2291 (CDG12866.1): hypothetical protein
- SMDB11_2292 (CDG12867.1): hypothetical protein. predicted role: biosynthetic, additional; domains AurF
- SMDB11_2293 (CDG12868.1): putative drug efflux protein. predicted role: transport
- bss (SMDB11_2294, CDG12869.1): bacteriocin 28b
- SMDB11_2295 (CDG12870.1): hypothetical protein

References: PMID 23028578